Mercury
Mytilus trossulus, Comparative Toxicogenomics Database, MeSH D008628

Mercury results in decreased activity of protein:
- ACHE (PMID 20390930)
